Ortholog: procollagen-lysine,2-oxoglutarate 5-dioxygenase 1
KEGG ortholog K00473
Symbol: PLOD1
EC: 1.14.11.4

Reactions catalysed
  Protein lysine + 2-Oxoglutarate + Oxygen <=> Procollagen 5-hydroxy-L-lysine + Succinate + CO2 (R03376)

Pathways
  Lysine degradation (map00310)
  Metabolic pathways (map01100)

Diseases
  Nevo syndrome (H00980)
  Ehlers-Danlos syndrome kyphoscoliosis type (H02245)

Functional classification
  KEGG Orthology (KO) > Brite Hierarchies > Protein families: signaling and cellular processes > Exosome
  Enzymes > 1. Oxidoreductases > 1.14  Acting on paired donors, with incorporation or reduction of molecular oxygen > 1.14.11  With 2-oxoglutarate as one donor, and incorporation of one atom of oxygen into each donor > 1.14.11.4  procollagen-lysine 5-dioxygenase
  Exosome > Exosomal proteins > Exosomal proteins of other body fluids (saliva and urine)

Genes in model organisms
  Homo sapiens (human): PLOD1
  Mus musculus (house mouse): Plod1
  Rattus norvegicus (rat): Plod1
  Danio rerio (zebrafish): plod1a

Cross-references
  GO: 0008475

References
  Hautala T et al. Cloning of human lysyl hydroxylase: complete cDNA-derived amino acid sequence and assignment of the gene (PLOD) to chromosome 1p36.3----p36.2. Genomics 13:62-9 (1992) PMID:1577494
